Streptomycin biosynthesis in an organism that the file does not name
Subsystem of OptFlux repository model iCyh755, a genome-scale metabolic model of an organism that the file does not name. It holds 6 reactions and 8 genes.
The model file names no subsystems; reactions are grouped by the subsystem or pathway that their identifiers have in BiGG, VMH, KEGG or MetaCyc, so a group may be only a fragment of its pathway.

reaction | equation | compartment | EC | gene rule | PMID
rxn01675: dTTP:alpha-D-glucose-1-phosphate thymidylyltransferase | H+ + Glucose-1-phosphate + TTP → PPi + dTDPglucose | cytosol | 2.7.7.24 | Cyan8802_0493 | -
rxn01997: dTDPglucose 4,6-hydro-lyase | dTDPglucose → H2O + dTDP-4-oxo-6-deoxy-D-glucose | cytosol | 4.2.1.46 | (Cyan8802_0919) or (Cyan8802_0494) | -
rxn02000: dTDP-4-dehydro-6-deoxy-D-glucose 3,5-epimerase | dTDP-4-oxo-6-deoxy-D-glucose ⇌ dTDP-4-oxo-L-rhamnose | cytosol | 5.1.3.13 | Cyan8802_3694 | -
rxn02003: dTDP-6-deoxy-L-mannose:NADP+ 4-oxidoreductase | NADP + dTDP-rhamnose ⇌ H+ + NADPH + dTDP-4-oxo-L-rhamnose | cytosol | 1.1.1.133 | Cyan8802_0492 | -
rxn00216: Hexokinase | ATP + D-Glucose → ADP + D-glucose-6-phosphate | cytosol | 2.7.1.2 | Cyan8802_3364 | -
rxn00883: 1D-myo-Inositol 3-phosphate phosphahydrolase | H2O + Inositol 3-phosphate → H+ + Phosphate + L-Inositol | cytosol | 3.1.3.25 | Cyan8802_0555 or Cyan8802_0597 | -

Genes: Cyan8802_0493, Cyan8802_3364, Cyan8802_0919, Cyan8802_0494, Cyan8802_3694, Cyan8802_0492, Cyan8802_0555, Cyan8802_0597